MNXR162487: reaction in the MetaNetX namespace

Reaction: coproporphyrin III = coproporphyrinogen III
Not balanced or not checked.
Compounds:
- coproporphyrin III (MNXM164684; chebi:131725), C36H34N4O8, charge -4, SMILES CC1=C2/C=C3\N=C(/C=C4\N/C(=C\C5=N/C(=C\C(=C1CCC(=O)[O-])N2)C(C)=C5CCC(=O)[O-])C(C)=C4CCC(=O)[O-])C(CCC(=O)[O-])=C3C
- coproporphyrinogen III (MNXM735625; chebi:57309), C36H40N4O8, charge -4, SMILES CC1=C2CC3=C(C)C(CCC(=O)[O-])=C(CC4=C(CCC(=O)[O-])C(C)=C(CC5=C(CCC(=O)[O-])C(C)=C(CC(=C1CCC(=O)[O-])N2)N5)N4)N3

The same reaction in each source database:
- BiGG RE3052C: 6 H+ + Coproporphyrin Iii = Coproporphyrinogen III
- VMH RE3052C: Coproporphyrinogen III => 6 h + Coproporphyrin III
